Curated chemical-gene interactions, Comparative Toxicogenomics Database
Organism: Homo sapiens

Effects on cell and tissue processes:
- [epigallocatechin gallate affects regulation of cellular metabolic process] which results in decreased abundance of the compound, in HT29 Cells (PMID 32512070)

Compound: hydroxyhomodestruxin B (MeSH C423926)
